An enzyme class
Reactions measured:
- beta-D-Glucose 1-phosphate + L-Rhamnose <-> Phosphate + 3-O-alpha-D-Glucopyranosyl-L-rhamnose

EC 2.4.1.282, 3-O-alpha-D-glucosyl-L-rhamnose phosphorylase (SABIO-RK enzyme)
Other names: 3-O-?-D-glucopyranosyl-L-rhamnopyranose:phosphate ?-D-glucosyltransferase
Class: Transferases > Glycosyltransferases > Hexosyltransferases